PAT Intramembrane Chaperone Complex (PAT)
Organism: Homo sapiens
Source: TCDB, family

Members (2):
- CCDC47, WDR83OS